Organism: Pseudomonas stutzeri A1501
Source: RegPrecise 3
Regulator type: Transcription factor
Regulation mode: activator
Size: 3 genes in 3 operons
Method: comparative genomics reconstruction; positions are relative to the first gene's start codon

Regulated operons:
- czcD2. Site: ACCTTGTAGTAGCTATAGGGC at -61 (score 5.9). Genes: czcD2 (PST_3416): Co/Zn/Cd efflux protein.
- cadA. Site: ACCCTGTAGTGGCTTTAGGGT at -210 (score 6.2). Genes: cadA (PST_0664): Lead, cadmium, zinc and mercury transporting ATPase (EC 3.6.3.3).
- czcD. Site: ACCCTGTAGTTGCTACAGGGT at -57 (score 6.6). Genes: czcD (PST_1619): Co/Zn/Cd efflux protein.

Regulon: CadR-PbrR regulon
Biological process: Lead resistance; Cadmium resistance
Effector: Lead ion, (Pb2+); Cadmium, ion (Cd2+)
Regulator family: MerR
Regulator locus tag: PST_0663, PST_3417, PST_1620
Regulog: CadR-PbrR - Pseudomonadaceae
